Caption: (A) In physiological hypertrophy, T3 binding to cytoplasmic TRα1 or growth factor binding to receptor protein tyrosine kinases (RPTK) activates PI3K isoform p110α through direct interactions with the p85 subunit of PI3K. p110α phosphorylates phosphatidylinositol PIP2 at the 3′ position to produce PIP3, which serves to bind phosphatidylinositol-dependent kinase (PDK1) and Akt, allowing PDK1 to phosphorylate Akt. Activation of Akt then leads to activation of mTOR (mammalian target of rapamycin) which regulates protein synthesis through downstream targets including S6 kinase (p70S6K) and initiation factor eIF4E binding protein (4E-BP1), resulting in increased rates of protein translation and ribosome biosynthesis, leading to cardiomyocyte hypertrophy. Akt and S6K also phosphorylate and inhibit glycogen synthase kinase (GSK3β), an inhibitor of protein synthesis, thereby promoting cardiac hypertrophy. In contrast, pathological hypertrophic agonists (i.e., angiotensin, catecholamines) acting through G-protein coupled receptors (GPCR) and Gq, activate the Akt/mTOR pathway by associating with the p110γ isoform of PI3K.(B) Reported effects of thyroid hormones (T3, L-tri-iodothyronine; T4, L-thyroxine) on various cell types including endothelial cells (EC), cardiomyocytes (CM) and fibroblasts (FB). T3 activation of the PI3K/Akt/mTOR signal transduction pathway as been shown to be initiated by binding to cytoplasmic thyroid hormone receptors (TRα1 and TRβ1), resulting in increased protein synthesis and activation of a hypertrophic gene program. In endothelial cells, T4 has been reported to bind to a plasma membrane integrin receptor (αVβ3) and to activate the mitogen-activated protein kinase (ERK1/2) signaling pathway, leading to TRβ1 phosphorylation and/or translocation to the nucleus where its transcriptional activity is enhanced. Furthermore, T3 can enter the nucleus directly in virtually all cells and bind to nuclear TRs that regulate expression of target genes that increase cardiac contractility, stimulate angiogenesis, regulate cell metabolism and provide cytoprotection. (MCIP, inhibitor of calcineurin; HIF, hypoxia-inducible factor; MHC, myosin heavy chain; PLB, phospholamban; SERCA2, sarcoplasmic reticulum calcium ATPase; GATA4, transcription factor).
Paper: Signaling Mechanisms in Thyroid Hormone-Induced Cardiac Hypertrophy. Kaie Ojamaa. Vascul Pharmacol. ;52(3-4):113-119. PMC2830872, F1a
Pathway figure: Signaling Mechanisms in Thyroid Hormone-Induced Cardiac Hypertrophy
